ENY2: innate immunity interactions
Curated in InnateDB. Organism: Homo sapiens.

- APP physically associates with ENY2 (physical association). protein array, PMID 21832049